Text mining of the figure suggests these Homo sapiens genes: PRKAR2B, AKT3, AKT1, PRKACA, PRKAR1B, PIK3CG, PRKAR2A, CD36, PIK3R3, AKT2, CDC25C, PIK3CD, SOD3, KRAS, PRKAR1A, SOD1, PIK3CB, SLC26A4, PRKACG, PRKACB, NRAS, PIK3CA, SLC25A33, CDC25A, CDC25B, PIK3R4, HRAS, SOD2, IGF1, PIK3R6, PIK3R5

Caption: Conserved longevity-regulatory pathways in S. cerevisiae, C. elegans, and possibly humans. There are two ways to study longevity in S. cerevisiae: replicative (mitotic) life span and chronological (nonmitotic) life span. Both these approaches have identified yeast genes with functional homologues in a conserved insulin-like signaling longevity pathway. These include SIR2, which encodes an NAD+-dependent deacetylase, RAS, which encodes a GTP-binding protein, and SCH9, which encodes a serine/threonine kinase. These findings are consistent with the idea that longevity regulation is highly adaptive and that components of a primordial pathway have been conserved in a diverse range of species.
Paper: Longevity Regulation in Saccharomyces cerevisiae: Linking Metabolism, Genome Stability, and Heterochromatin. Kevin J. Bitterman, et al. Microbiol Mol Biol Rev. 2003 Sep;67(3):376-399. PMC193872, F3
Pathway figure: Conserved longevity-regulatory pathways in S
